RETREG3 (Homo sapiens): relations recorded in Comparative Toxicogenomics Database

RETREG3 is affected by 17beta-estradiol [PMID 31614463]; 4,4'-sulfonyldiphenol [PMID 34186270]; Arsenic [PMID 25304211]; FR900359 [PMID 37730182]; Lactic Acid [PMID 30851411]; aflatoxin B1 [PMID 27153756]; aristolochic acid A [PMID 33212167]; bisphenol A [PMID 34186270]; cadmium atom [PMID 35301059]; caffeine [PMID 35688186]; coumarin [PMID 35688186]; cyclosporin A [PMID 25562108]; ethyl methanesulfonate [PMID 23649840]; formaldehyde [PMID 23649840]; ivermectin [PMID 32959892]; methyl methanesulfonate [PMID 23649840]; paracetamol [PMID 22230336, 33387578]; perfluorooctanoic acid [PMID 26879310]; potassium chromate [PMID 22714537]; sunitinib [PMID 31533062]; testosterone enanthate [PMID 17440010]; trichostatin A [PMID 28542535]; urethane [PMID 28818685]; valproic acid [PMID 23179753, 25979313, 27188386].